Category: Nucleoplasm;Primary cilium tip
Organism: Homo sapiens
Source: HPA subcellular, additional location

Members (2):
IFT70A, IFT70B